NUMBL (Homo sapiens): relations recorded in Comparative Toxicogenomics Database
Pathway Commons computed the links between genes from records about chemicals. Many just mean that two genes share a chemical or a treatment in the cited papers.

NUMBL has its expression controlled by PPARA [PMID 19710929].
NUMBL is affected by FR900359 [PMID 37730182]; N(alpha)-methyl-L-tryptophan [PMID 31054353]; Resveratrol [PMID 23557933]; benzo[a]pyrene [PMID 27901495, 28329817]; benzo[a]pyrene diol epoxide I [PMID 20018196]; bortezomib [PMID 20977926]; doxorubicin [PMID 29803840]; naphthoquinone [PMID 23811387]; pirinixic acid [PMID 19710929]; valproic acid [PMID 25979313, 29154799].